# TBXAS1
Organism: Homo sapiens
Protein name: Thromboxane-A synthase

Receptors in cell-cell communication lists:
TBXA2R (Thromboxane A2 receptor): listed by OmniPath ligrecextra, Pavlicev 2017; PMID 34949672
PTGDR (Prostaglandin D2 receptor): listed by Pavlicev 2017
PTGDR2 (Prostaglandin D2 receptor 2): listed by Pavlicev 2017
PTGER1 (Prostaglandin E2 receptor EP1 subtype): listed by Pavlicev 2017